# References for The Chlamydial Inclusion Membrane Protein, MrcA (MrcA) Family (TC 8.A.229)

Chamberlain, N.B., Z. Dimond, and T. Hackstadt. (2022). Chlamydia trachomatis suppresses host cell store-operated Ca entry and inhibits NFAT/calcineurin signaling. Sci Rep 12: 21406.